iCstrKCNa01FB23 (BioModels MODEL2304270005): Biosynthesis of amino acids
Organism: Corynebacterium striatum
85 reactions and 91 genes.

reaction | equation | compartment | EC | gene rule | PMID
ACODA: Acetylornithine deacetylase | N2-Acetyl-L-ornithine + H2O -> Acetate + Ornithine | cytosol | 3.5.1.16 | WP_086890682 | -
OCBT: Ornithine carbamoyltransferase | Carbamoyl phosphate + Ornithine <-> L-Citrulline + H+ + Phosphate | cytosol | 2.1.3.3 | WP_086891338 | -
ARGSS: Argininosuccinate synthase | L-Aspartate + ATP + L-Citrulline -> AMP + N(omega)-(L-Arginino)succinate + H+ + Diphosphate | cytosol | 6.3.4.5 | WP_086891340 | -
ARGSL: Argininosuccinate lyase | N(omega)-(L-Arginino)succinate <-> L-Arginine + Fumarate | cytosol | 4.3.2.1 | WP_086891341 | -
ARGN: Arginase | L-Arginine + H2O -> Ornithine + Urea | cytosol | 3.5.3.1 | - | -
ORNTAC: Ornithine transacetylase | N2-Acetyl-L-ornithine + L-Glutamate <-> N-Acetyl-L-glutamate + Ornithine | cytosol | 2.3.1.35 | WP_086891335 or WP_086891966 | -
ACGK: Acetylglutamate kinase | N-Acetyl-L-glutamate + ATP -> N-Acetyl-L-glutamyl 5-phosphate + ADP | cytosol | 2.7.2.8 | WP_086891336 | -
AGPR: N-acetyl-g-glutamyl-phosphate reductase | N-Acetyl-L-glutamate 5-semialdehyde + NADP+ + Phosphate <-> N-Acetyl-L-glutamyl 5-phosphate + H+ + NADPH | cytosol | 1.2.1.38 | WP_086891334 | -
AHCYSNS: S-adenosylhomocysteine nucleosidase | S-Adenosyl-L-homocysteine + H2O -> Adenine + S-Ribosyl-L-homocysteine | cytosol | 3.2.2.9 | WP_086890630 | -
RHCCE: S-ribosylhomocysteine cleavage enzyme | S-Ribosyl-L-homocysteine -> 4,5-dihydroxy-2,3-pentanedione + L-Homocysteine | cytosol | 4.4.1.21 | WP_061920295 | -
METS: Methionine synthase | 5-Methyltetrahydrofolate + L-Homocysteine -> L-Methionine + 5,6,7,8-Tetrahydrofolate | cytosol | 2.1.1.13 | WP_086890448 or WP_086891084 | -
METAT: Methionine adenosyltransferase | ATP + H2O + L-Methionine -> S-Adenosyl-L-methionine + Phosphate + Diphosphate | cytosol | 2.5.1.6 | WP_086891458 | -
GHMT2r: Glycine hydroxymethyltransferase, reversible | L-Serine + 5,6,7,8-Tetrahydrofolate <-> Glycine + H2O + 5,10-Methylenetetrahydrofolate | cytosol | 2.1.2.1 | WP_086891688 | -
METS_1: METS | 5-Methyltetrahydrofolate + L-Homocysteine -> L-Methionine + 5,6,7,8-Tetrahydrofolate | cytosol | 2.1.1.13 | WP_086890448 or WP_086891084 | -
ASNS1: Asparagine synthase (glutamine-hydrolysing) | L-Aspartate + ATP + L-Glutamine + H2O -> AMP + L-Asparagine + L-Glutamate + H+ + Diphosphate | cytosol | 6.3.5.4 | WP_086891035 | -
ACGS: N-acetylglutamate synthase | Acetyl-CoA + L-Glutamate -> N-Acetyl-L-glutamate + CoA + H+ | cytosol | 2.3.1.1 | WP_086891335 | -
ACOTA: Acetylornithine transaminase | N2-Acetyl-L-ornithine + 2-Oxoglutarate <-> N-Acetyl-L-glutamate 5-semialdehyde + L-Glutamate | cytosol | 2.6.1.11 | WP_086891337 | -
ALATA_L: L-alanine transaminase | 2-Oxoglutarate + L-Alanine <-> L-Glutamate + Pyruvate | cytosol | 2.6.1.2 | WP_086891642 | -
ASPTA: Aspartate transaminase | 2-Oxoglutarate + L-Aspartate <-> L-Glutamate + Oxaloacetate | cytosol | 2.6.1.1 | WP_086890622 or WP_086891642 or WP_086891994 | -
GLU5K: Glutamate 5-kinase | ATP + L-Glutamate -> ADP + L-Glutamate 5-phosphate | cytosol | 2.7.2.11 | WP_086890888 | -
G5SD: Glutamate-5-semialdehyde dehydrogenase | L-Glutamate 5-phosphate + H+ + NADPH -> L-Glutamate 5-semialdehyde + NADP+ + Phosphate | cytosol | 1.2.1.41 | WP_086890893 | -
G5SADs: L-glutamate 5-semialdehyde dehydratase (spontaneous) | L-Glutamate 5-semialdehyde -> 1-Pyrroline-5-carboxylate + H+ + H2O | cytosol | - | none (spontaneous) | -
P5CR: Pyrroline-5-carboxylate reductase | 1-Pyrroline-5-carboxylate + 2 H+ + NADPH -> NADP+ + L-Proline | cytosol | 1.5.1.2 | WP_086892142 | -
P5CRx: Pyrroline-5-carboxylate reductase(nadh) | 1-Pyrroline-5-carboxylate + 2 H+ + NADH -> NAD+ + L-Proline | cytosol | 1.5.99.8 | WP_086892142 | -
HSTPT: Histidinol-phosphate transaminase | L-Glutamate + 3-(Imidazol-4-yl)-2-oxopropyl phosphate -> 2-Oxoglutarate + L-Histidinol phosphate | cytosol | 2.6.1.9 | WP_086890340 or WP_086891100 | -
ICDHx: Isocitrate dehydrogenase (NAD) | Isocitrate + NAD+ <-> 2-Oxoglutarate + CO2 + NADH | cytosol | 1.1.1.41 | - | -
ICDHyr: Isocitrate dehydrogenase (NADP) | Isocitrate + NADP+ <-> 2-Oxoglutarate + CO2 + NADPH | cytosol | 1.1.1.42 | WP_086891984 | -
ILETA: Isoleucine transaminase | 2-Oxoglutarate + L-Isoleucine <-> (S)-3-Methyl-2-oxopentanoate + L-Glutamate | cytosol | 2.6.1.42 | WP_086892372 | -
LEUTA: Leucine transaminase | 2-Oxoglutarate + L-Leucine <-> 4-Methyl-2-oxopentanoate + L-Glutamate | cytosol | 2.6.1.67 | WP_086892372 | -
PHETA1: Phenylalanine transaminase | 2-Oxoglutarate + L-Phenylalanine <-> L-Glutamate + Phenylpyruvate | cytosol | 2.6.1.9 | WP_086891642 | -
PSERT: Phosphoserine transaminase | 3-Phosphohydroxypyruvate + L-Glutamate -> 2-Oxoglutarate + O-Phospho-L-serine | cytosol | 2.6.1.52 | WP_086891783 | -
SDPTA: Succinyldiaminopimelate transaminase | 2-Oxoglutarate + N-Succinyl-LL-2,6-diaminoheptanedioate <-> L-Glutamate + N-Succinyl-2-L-amino-6-oxoheptanedioate | cytosol | 2.6.1.17 | WP_086891642 or WP_086891794 | -
VALTA: Valine transaminase | 2-Oxoglutarate + L-Valine <-> 3-Methyl-2-oxobutanoate + L-Glutamate | cytosol | 2.6.1.6 | WP_086892372 | -
IPPS: 2-isopropylmalate synthase | 3-Methyl-2-oxobutanoate + Acetyl-CoA + H2O -> 3-Carboxy-3-hydroxy-4-methylpentanoate + CoA + H+ | cytosol | 2.3.3.13 | WP_086892252 | -
PSP_L: Phosphoserine phosphatase (L-serine) | H2O + O-Phospho-L-serine -> Phosphate + L-Serine | cytosol | 3.1.3.3 | WP_005531569 or WP_086892141 or WP_086892350 | -
SERAT: Serine O-acetyltransferase | Acetyl-CoA + L-Serine <-> O-Acetyl-L-serine + CoA | cytosol | 2.3.1.30 | WP_086890779 or WP_086891425 | -
CYSS: Cysteine synthase | O-Acetyl-L-serine + Hydrogen sulfide -> Acetate + L-Cysteine | cytosol | 2.5.1.65 | WP_086890780 | -
TRPS1: Tryptophan synthase (indoleglycerol phosphate) | C'-(3-Indolyl)-glycerol 3-phosphate + L-Serine -> Glyceraldehyde 3-phosphate + H2O + L-Tryptophan | cytosol | 4.2.1.20 | WP_086890491 or (WP_086890490 and WP_086890491) | -
GAPD: Glyceraldehyde-3-phosphate dehydrogenase | Glyceraldehyde 3-phosphate + NAD+ + Phosphate <-> 3-Phospho-D-glyceroyl phosphate + H+ + NADH | cytosol | 1.2.1.59 | WP_086891444 or WP_086891717 | -
PGK: Phosphoglycerate kinase | 3-Phospho-D-glycerate + ATP <-> 3-Phospho-D-glyceroyl phosphate + ADP | cytosol | 2.7.2.3 | WP_086891443 | -
TPI: Triose-phosphate isomerase | Dihydroxyacetone phosphate <-> Glyceraldehyde 3-phosphate | cytosol | 5.3.1.1 | WP_046645945 | -
HISTP: Histidinol-phosphatase | H2O + L-Histidinol phosphate -> L-Histidinol + Phosphate | cytosol | 3.1.3.15 | WP_086891810 | -
HISTD: Histidinol dehydrogenase | H2O + L-Histidinol + 2 NAD+ -> 3 H+ + L-Histidine + 2 NADH | cytosol | 1.1.1.23 | WP_086891099 | -
CS: Citrate synthase | Acetyl-CoA + H2O + Oxaloacetate -> Citrate + CoA + H+ | cytosol | 2.3.3.3 | WP_086891782 or WP_086891961 | -
ACONT: Aconitase | Citrate <-> Isocitrate | cytosol | 4.2.1.3 | WP_086891417 | -
ACHBS: 2-aceto-2-hydroxybutanoate synthase | 2-Oxobutanoate + H+ + Pyruvate -> (S)-2-Aceto-2-hydroxybutanoate + CO2 | cytosol | 2.2.1.6 | WP_086891865 | -
ACLS: Acetolactate synthase | H+ + 2 Pyruvate -> (S)-2-Acetolactate + CO2 | cytosol | 2.2.1.6 | WP_049160175 or WP_086891865 or (WP_049160175 and WP_086891507) | -
PC: Pyruvate carboxylase | ATP + Bicarbonate + Pyruvate -> ADP + H+ + Oxaloacetate + Phosphate | cytosol | 6.4.1.1 | WP_086891262 or WP_086891954 | -
ASPK: Aspartate kinase | L-Aspartate + ATP <-> 4-Phospho-L-aspartate + ADP | cytosol | 2.7.2.4 | WP_086892249 | -
ASAD: Aspartate-semialdehyde dehydrogenase | L-Aspartate 4-semialdehyde + NADP+ + Phosphate <-> 4-Phospho-L-aspartate + H+ + NADPH | cytosol | 1.2.1.11 | WP_086892248 | -
ATPPRT: ATP phosphoribosyltransferase | ATP + 5-Phospho-alpha-D-ribose 1-diphosphate + 6 H+ -> Diphosphate + 1-(5-Phosphoribosyl)-ATP | cytosol | 2.4.2.17 | WP_086891402 | -
PRATPP: Phosphoribosyl-ATP pyrophosphatase | H2O + 1-(5-Phosphoribosyl)-ATP -> 7 H+ + Diphosphate + 1-(5-Phosphoribosyl)-AMP | cytosol | 3.6.1.31 | WP_086891403 | -
PRAMPC: Phosphoribosyl-AMP cyclohydrolase | H2O + 1-(5-Phosphoribosyl)-AMP -> 1-(5-Phosphoribosyl)-5-[(5-phosphoribosylamino)methylideneamino]imidazole-4-carboxamide | cytosol | 3.5.4.19 | WP_086891106 | -
PRMICI: 1-(5-phosphoribosyl)-5-[(5-phosphoribosylamino)methylideneamino)imidazole-4-carboxamide isomerase | 1-(5-Phosphoribosyl)-5-[(5-phosphoribosylamino)methylideneamino]imidazole-4-carboxamide <-> 5-[(5-phospho-1-deoxyribulos-1-ylamino)methylideneamino]-1-(5-phosphoribosyl)imidazole-4-carboxamide | cytosol | 5.3.1.16 | WP_086891103 | -
IG3PS: Imidazole-glycerol-3-phosphate synthase | L-Glutamine + 5-[(5-phospho-1-deoxyribulos-1-ylamino)methylideneamino]-1-(5-phosphoribosyl)imidazole-4-carboxamide -> 5-Amino-1-(5-Phospho-D-ribosyl)imidazole-4-carboxamide + D-erythro-1-(Imidazol-4-yl)glycerol 3-phosphate + L-Glutamate + H+ | cytosol | 4.1.3.- | WP_086891105 | -
IGPDH: Imidazoleglycerol-phosphate dehydratase | D-erythro-1-(Imidazol-4-yl)glycerol 3-phosphate -> H2O + 3-(Imidazol-4-yl)-2-oxopropyl phosphate | cytosol | 4.2.1.19 | WP_086891101 | -
DHAD1: Dihydroxy-acid dehydratase (2,3-dihydroxy-3-methylbutanoate) | (R)-2,3-Dihydroxy-3-methylbutanoate -> 3-Methyl-2-oxobutanoate + H2O | cytosol | 4.2.1.9 | WP_086891509 | -
DHAD2: Dihydroxy-acid dehydratase (2,3-dihydroxy-3-methylpentanoate) | (R)-2,3-Dihydroxy-3-methylpentanoate -> (S)-3-Methyl-2-oxopentanoate + H2O | cytosol | 4.2.1.9 | WP_086891509 | -
HSDx | L-Homoserine + NAD+ <-> L-Aspartate 4-semialdehyde + H+ + NADH | cytosol | 1.1.1.3 | WP_086891583 | -
HSDy: Homoserine dehydrogenase (NADPH) | L-Homoserine + NADP+ <-> L-Aspartate 4-semialdehyde + H+ + NADPH | cytosol | 1.1.1.3 | WP_086891583 | -
HSK: Homoserine kinase | ATP + L-Homoserine -> ADP + H+ + O-Phospho-L-homoserine | cytosol | 2.7.1.39 | WP_086891582 | -
THRS: Threonine synthase | H2O + O-Phospho-L-homoserine -> Phosphate + L-Threonine | cytosol | 4.2.3.1 | WP_086891010 | -
RPE: Ribulose 5-phosphate 3-epimerase | D-Ribulose 5-phosphate <-> D-Xylulose 5-phosphate | cytosol | 5.1.3.1 | WP_086891453 | -
SDPDS: Succinyl-diaminopimelate desuccinylase | H2O + N-Succinyl-LL-2,6-diaminoheptanedioate -> LL-2,6-Diaminoheptanedioate + Succinate | cytosol | 3.5.1.18 | WP_086891635 or WP_086892304 | -
DAPE: Diaminopimelate epimerase | LL-2,6-Diaminoheptanedioate <-> Meso-2,6-Diaminoheptanedioate | cytosol | 5.1.1.7 | WP_086891211 | -
DAPDC: Diaminopimelate decarboxylase | Meso-2,6-Diaminoheptanedioate + H+ -> CO2 + L-Lysine | cytosol | 4.1.1.20 | WP_086891584 | -
THDPS: Tetrahydrodipicolinate succinylase | H2O + Succinyl-CoA + 2,3,4,5-Tetrahydrodipicolinate -> CoA + N-Succinyl-2-L-amino-6-oxoheptanedioate | cytosol | 2.3.1.117 | WP_086891637 | -
ANPRT: Anthranilate phosphoribosyltransferase | Anthranilate + 5-Phospho-alpha-D-ribose 1-diphosphate -> Diphosphate + N-(5-Phospho-D-ribosyl)anthranilate | cytosol | 2.4.2.18 | WP_086890493 or WP_086890494 | -
PRAIi: Phosphoribosylanthranilate isomerase (irreversible) | N-(5-Phospho-D-ribosyl)anthranilate -> 1-(2-Carboxyphenylamino)-1-deoxy-D-ribulose 5-phosphate | cytosol | 5.3.1.24 | WP_086890492 or WP_086891103 or WP_086892519 | -
IGPS: Indole-3-glycerol-phosphate synthase | 1-(2-Carboxyphenylamino)-1-deoxy-D-ribulose 5-phosphate + H+ -> C'-(3-Indolyl)-glycerol 3-phosphate + CO2 + H2O | cytosol | 4.1.1.48 | WP_086890492 or WP_086890494 or WP_086891108 | -
ANS: Anthranilate synthase | Chorismate + L-Glutamine -> Anthranilate + L-Glutamate + H+ + Pyruvate | cytosol | 4.1.3.27 | WP_086890493 or WP_086890494 or (WP_086890493 and WP_086890495) or (WP_086890494 and WP_086890495) | -
CHORM: Chorismate mutase | Chorismate -> Prephenate | cytosol | 5.4.99.5 | - | -
PPNDH: Prephenate dehydratase | H+ + Prephenate -> CO2 + H2O + Phenylpyruvate | cytosol | 4.2.1.91 | WP_086890582 | -
CHORS: Chorismate synthase | 5-O-(1-Carboxyvinyl)-3-phosphoshikimate -> Chorismate + Phosphate | cytosol | 4.2.3.5 | WP_086891310 | -
DDPA: 3-deoxy-D-arabino-heptulosonate 7-phosphate synthetase | D-Erythrose 4-phosphate + H2O + Phosphoenolpyruvate -> 2-Dehydro-3-deoxy-D-arabino-heptonate 7-phosphate + Phosphate | cytosol | 2.5.1.54 | WP_086891047 | -
DHQS: 3-dehydroquinate synthase | 2-Dehydro-3-deoxy-D-arabino-heptonate 7-phosphate -> 3-Dehydroquinate + Phosphate | cytosol | 4.2.3.4 | WP_086891312 | -
DHQTi: 3-dehydroquinate dehydratase, irreversible | 3-Dehydroquinate -> 3-Dehydroshikimate + H2O | cytosol | 4.2.1.10 | WP_086891313 | -
SHK3Dr: Shikimate dehydrogenase | 3-Dehydroshikimate + H+ + NADPH <-> NADP+ + Shikimate | cytosol | 1.1.1.282 | WP_086891308 | -
SHKK: Shikimate kinase | ATP + Shikimate -> ADP + H+ + Shikimate 5-phosphate | cytosol | 2.7.1.71 | WP_086891311 | -
PSCVT: 3-phosphoshikimate 1-carboxyvinyltransferase | Phosphoenolpyruvate + Shikimate 5-phosphate <-> 5-O-(1-Carboxyvinyl)-3-phosphoshikimate + Phosphate | cytosol | 2.5.1.19 | WP_086891841 | -
ENO: Enolase | D-Glycerate 2-phosphate <-> H2O + Phosphoenolpyruvate | cytosol | 4.2.1.11 | WP_086891700 | -
PYK: Pyruvate kinase | ADP + H+ + Phosphoenolpyruvate -> ATP + Pyruvate | cytosol | 2.7.1.40 | WP_086892003 or WP_086892379 | -
PGCD: Phosphoglycerate dehydrogenase | 3-Phospho-D-glycerate + NAD+ -> 3-Phosphohydroxypyruvate + H+ + NADH | cytosol | 1.1.1.95 | WP_086891503 | -
PGM: Phosphoglycerate mutase | D-Glycerate 2-phosphate <-> 3-Phospho-D-glycerate | cytosol | 5.4.2.12 | WP_086890577 or WP_086892122 or WP_086892498 | -
PGM_1: Phosphoglycerate mutase | 3-Phospho-D-glycerate <-> D-Glycerate 2-phosphate | cytosol | 5.4.2.12 | WP_086890896 | -

Genes: WP_086891336, WP_086891335, WP_086891865, WP_049160175, WP_086891507, WP_086890682, WP_086891417, WP_086891337, WP_086891334, WP_086890630, WP_086891642, WP_086890493, WP_086890494, WP_086890495, WP_086891341, WP_086891340, WP_086892248, WP_086891035, WP_086892249, WP_086890622, WP_086891994, WP_086891402, WP_086891310, WP_086891782, WP_086891961, WP_086890780, WP_086891584, WP_086891211, WP_086891047, WP_086891509, WP_086891312, WP_086891313, WP_086891700, WP_086890893, WP_086891444, WP_086891717, WP_086891688, WP_086890888, WP_086891099, WP_086891810, WP_086891583, WP_086891582, WP_086890340, WP_086891100, WP_086891984, WP_086891105, WP_086891101, WP_086890492, WP_086891108, WP_086892372, WP_086892252, WP_086891458, WP_086890448, WP_086891084, WP_086891338, WP_086891966, WP_086892142, WP_086891262, WP_086891954, WP_086891503, WP_086891443, WP_086890577, WP_086892122, WP_086892498, WP_086890896, WP_086890582, WP_086891103, WP_086892519, WP_086891106, WP_086891403, WP_086891841, WP_086891783, WP_005531569, WP_086892141, WP_086892350, WP_086892003, WP_086892379, WP_061920295, WP_086891453, WP_086891635, WP_086892304, WP_086891794, WP_086890779, WP_086891425, WP_086891308, WP_086891311, WP_086891637, WP_086891010, WP_046645945, WP_086890491, WP_086890490